A lipid-related gene of Arabidopsis thaliana (LIPID MAPS Proteome Database).

GO function: phosphatidylinositol binding (IEA)
Domains: DUF4206; Phox homologous domain

Together, these records describe AT3G48195, Phox (PX) domain-containing protein (Arabidopsis thaliana).